MNXR207116: reaction in the MetaNetX namespace

Reaction: (R)-3-Hydroxypalmitoyl-ACP = (2E)-Hexadecenoyl-ACP + H2O
Not balanced or not checked.

The same reaction in each source database:
- VMH r0697: (R)-3-Hydroxypalmitoyl-ACP => Water + (2E)-Hexadecenoyl-ACP
